One subsystem of Curated model of A. baumannii ATCC 19606 (BioModels MODEL2406250008), a genome-scale metabolic model of Acinetobacter baumannii ATCC 19606 = CIP 70.34 = JCM 6841: 1 reaction.

reaction | equation | compartment | EC | gene rule | PMID
glycolaldehyde:NAD+ oxidoreductase | Glycolaldehyde + NAD+ + H2O -> NADH + Glycolate | cytoplasm | 1.2.1.21 | - | -

Subsystem: Glyoxylate and dicarboxylate metabolism; rn01120 Microbial metabolism in diverse environments